UPC2 (SGD:S000002621)
Organism: Saccharomyces cerevisiae S288C
Type: Gene Ontology causal activity model

Annotated activities:
- UPC2 has DNA-binding transcription activator activity, RNA polymerase II-specific [PMID 11533229]
- UPC2 has RNA polymerase II cis-regulatory region sequence-specific DNA binding [PMID 11533229]
- UPC2 acts in positive regulation of transcription by RNA polymerase II (part of positive regulation of filamentous growth of a population of unicellular organisms in response to starvation; input NPR1; input ERG11; input FHN1; input ERG3; input PRR2; input NCP1; input FLO11) [PMID 26448198]
- UPC2 acts in positive regulation of transcription by RNA polymerase II (part of positive regulation of ergosterol biosynthetic process) [PMID 11533229]
- UPC2 acts in positive regulation of transcription by RNA polymerase II (part of positive regulation of filamentous growth of a population of unicellular organisms in response to starvation; input FLO11; input NPR1; input FHN1; input PRR2) [PMID 26448198]
- UPC2 acts in cellular response to hypoxia [PMID 19807692]
- UPC2 acts in positive regulation of transcription by RNA polymerase II [PMID 11238402]
- UPC2 acts in positive regulation of transcription by RNA polymerase II (part of positive regulation of sterol import) [PMID 12077145]
- UPC2 has zinc ion binding [PMID 30358795]
Other statements:
- UPC2 (located in cytoplasm) [PMID 11914276]
- UPC2 (located in membrane) [PMID 18675371]
- UPC2 (located in perinuclear region of cytoplasm) [PMID 18675371]